Reactions with no subsystem in Rickettsia helvetica (part 1 of 3)
Subsystem of Lesiczka2024 - Genome-scale metabolic model of Rickettsia helvetica (BioModels MODEL2404170002), a genome-scale metabolic model of Rickettsia helvetica. It holds 340 reactions and 98 genes.

1. 1,3-propanediol dehydrogenase
   H+ + L-Lactaldehyde + NADPH <-> 1,3-Propanediol + NADP+  (cytosol)

2. 3 Hydroxyacyl ACPCoA Transacylase
   (R)-3-Hydroxyoctanoyl-[acyl-carrier protein] + CoA <-> Acyl carrier protein + (R)-Hydroxyoctanoyl-CoA  (cytosol)

3. Acyl-[acyl-carrier-protein] synthetase  (n-C14:1), EC 6.2.1.20
   Acyl carrier protein + ATP + Tetradecenoate (n-C14:1) -> AMP + Diphosphate + Cis-tetradec-7-enoyl-[acyl-carrier protein] (n-C14:1)  (cytosol)
   Genes: Ir9_Rh_00043 or (Ir9_Rh_00043 and Ir9_Rh_00300)

4. Acyl-(acyl carrier protein):phosphate acyltransferase (C14:1)
   H+ + Phosphate + Cis-tetradec-7-enoyl-[acyl-carrier protein] (n-C14:1) -> Acyl carrier protein + Tetradecanoyl-phosphate (n-C14:1)  (cytosol)
   Genes: Ir9_Rh_00300

5. Acyl-[acyl-carrier-protein] synthetase  (n-C16:1)
   Acyl carrier protein + ATP + Hexadecenoate (n-C16:1) -> AMP + Cis-hexadec-9-enoyl-[acyl-carrier protein] (n-C16:1) + Diphosphate  (cytosol)
   Genes: Ir9_Rh_00043 or (Ir9_Rh_00043 and Ir9_Rh_00300)

6. 1-hexadec-7-enoyl-sn-glycerol 3-phosphate O-acyltransferase (n-C16:1), EC 2.3.1.51
   1-hexadec-9-enoyl-sn-glycerol 3-phosphate + Cis-hexadec-9-enoyl-[acyl-carrier protein] (n-C16:1) -> Acyl carrier protein + 1,2-dihexadec-9-enoyl-sn-glycerol 3-phosphate  (cytosol)
   Genes: Ir9_Rh_01353

7. Acyl-[acyl-carrier-protein] synthetase  (n-C12:0), EC 6.2.1.
   Acyl carrier protein + ATP + Dodecanoate (n-C12:0) -> AMP + Dodecanoyl-ACP (n-C12:0ACP) + Diphosphate  (cytosol)
   Genes: Ir9_Rh_00043 or (Ir9_Rh_00043 and Ir9_Rh_00300)

8. Acyl-(acyl carrier protein):phosphate acyltransferase (C12:0)
   Dodecanoyl-ACP (n-C12:0ACP) + H+ + Phosphate -> Acyl carrier protein + Dodecanoly-phosphate (n-C12:0)  (cytosol)
   Genes: Ir9_Rh_00300

9. Acyl-[acyl-carrier-protein] synthetase  (n-C8:0), EC 6.2.1.
   Acyl carrier protein + ATP + Octanoate (n-C8:0) -> AMP + Octanoyl-ACP (n-C8:0ACP) + Diphosphate  (cytosol)
   Genes: Ir9_Rh_00043 or (Ir9_Rh_00043 and Ir9_Rh_00300)

10. Fatty-acyl-ACP hydrolase, EC 3.1.2.21
   H2O + Octanoyl-ACP (n-C8:0ACP) -> Acyl carrier protein + H+ + Octanoate (n-C8:0)  (cytosol)

11. Fatty-acid--CoA ligase (octanoate), EC 6.2.1.3
   ATP + CoA + Octanoate (n-C8:0) -> AMP + Octanoyl-CoA (n-C8:0CoA) + Diphosphate  (cytosol)

12. Acyl-CoA dehydrogenase (octanoyl-CoA), EC 1.3.99.3
   NAD+ + Octanoyl-CoA (n-C8:0CoA) <-> H+ + NADH + Trans-Oct-2-enoyl-CoA  (cytosol)

13. 3 hydroxyacyl Coa dehydratase   3R  3 hydroxyoctanoyl CoA
   (R)-Hydroxyoctanoyl-CoA <-> H2O + Trans-Oct-2-enoyl-CoA  (cytosol)

14. Acyl-phosphate:glycerol-3-phosphate acyltransferase (C12:0)
   Dodecanoly-phosphate (n-C12:0) + Glycerol 3-phosphate -> 1-dodecanoyl-sn-glycerol 3-phosphate + H+ + Phosphate  (cytosol)

15. 1-tetradecanoyl-sn-glycerol 3-phosphate O-acyltransferase (n-C12:0), EC 2.3.1.51
   1-dodecanoyl-sn-glycerol 3-phosphate + Dodecanoyl-ACP (n-C12:0ACP) -> Acyl carrier protein + 1,2-didodecanoyl-sn-glycerol 3-phosphate  (cytosol)
   Genes: Ir9_Rh_01353

16. CDP-diacylglycerol synthetase (n-C12:0), EC 2.7.7.41
   CTP + H+ + 1,2-didodecanoyl-sn-glycerol 3-phosphate -> CDP-1,2-didodecanoylglycerol + Diphosphate  (cytosol)
   Genes: Ir9_Rh_01215

17. Phosphatidylglycerol synthase (n-C12:0), EC 2.7.8.5
   CDP-1,2-didodecanoylglycerol + Glycerol 3-phosphate -> CMP + H+ + Phosphatidylglycerophosphate (didodecanoyl, n-C12:0)  (cytosol)

18. Phosphatidylglycerol phosphate phosphatase (n-C14:0), EC 3.1.3.27
   H2O + Phosphatidylglycerophosphate (didodecanoyl, n-C12:0) -> Phosphatidylglycerol (didodecanoyl, n-C12:0) + Phosphate  (cytosol)
   Genes: Ir9_Rh_00275

19. Phosphatidylserine syntase (n-C12:0), EC 2.7.8.8
   CDP-1,2-didodecanoylglycerol + L-Serine -> CMP + H+ + Phosphatidylserine (didodecanoyl, n-C12:0)  (cytosol)

20. Phosphatidylserine decarboxylase (n-C12:0), EC 4.1.1.65
   H+ + Phosphatidylserine (didodecanoyl, n-C12:0) -> CO2 + Phosphatidylethanolamine (didodecanoyl, n-C12:0)  (cytosol)
   Genes: Ir9_Rh_00906

21. Fatty acid biosynthesis (n-C14:1)
   Dodecanoyl-ACP (n-C12:0ACP) + 2 H+ + Malonyl-[acyl-carrier protein] + NADPH -> Acyl carrier protein + CO2 + H2O + NADP+ + Cis-tetradec-7-enoyl-[acyl-carrier protein] (n-C14:1)  (cytosol)
   Genes: Ir9_Rh_00299

22. 1-tetradec-7-enoyl-sn-glycerol 3-phosphate O-acyltransferase (n-C14:1), EC 2.3.1.51
   1-tetradec-7-enoyl-sn-glycerol 3-phosphate + Cis-tetradec-7-enoyl-[acyl-carrier protein] (n-C14:1) -> Acyl carrier protein + 1,2-ditetradec-7-enoyl-sn-glycerol 3-phosphate  (cytosol)
   Genes: Ir9_Rh_01353

23. CDP-diacylglycerol synthetase (n-C14:1), EC 2.7.7.41
   CTP + H+ + 1,2-ditetradec-7-enoyl-sn-glycerol 3-phosphate -> CDP-1,2-ditetradec-7-enoylglycerol + Diphosphate  (cytosol)
   Genes: Ir9_Rh_01215

24. Phosphatidylglycerol synthase (n-C14:1)
   CDP-1,2-ditetradec-7-enoylglycerol + Glycerol 3-phosphate -> CMP + H+ + Phosphatidylglycerophosphate (ditetradec-7-enoyl, n-C14:1)  (cytosol)

25. Phosphatidylglycerol phosphate phosphatase (n-C14:1)
   H2O + Phosphatidylglycerophosphate (ditetradec-7-enoyl, n-C14:1) -> Phosphatidylglycerol (ditetradec-7-enoyl, n-C14:1) + Phosphate  (cytosol)
   Genes: Ir9_Rh_00275

26. Phosphatidylserine syntase (n-C14:1)
   CDP-1,2-ditetradec-7-enoylglycerol + L-Serine -> CMP + H+ + Phosphatidylserine (ditetradec-7-enoyl, n-C14:1)  (cytosol)

27. Phosphatidylserine decarboxylase (n-C14:1)
   H+ + Phosphatidylserine (ditetradec-7-enoyl, n-C14:1) -> CO2 + Phosphatidylethanolamine (ditetradec-7-enoyl, n-C14:1)  (cytosol)
   Genes: Ir9_Rh_00906

28. Glycerol-3-phosphate acyltransferase (C14:1), EC 2.3.1.15
   Glycerol 3-phosphate + Cis-tetradec-7-enoyl-[acyl-carrier protein] (n-C14:1) -> 1-tetradec-7-enoyl-sn-glycerol 3-phosphate + Acyl carrier protein  (cytosol)
   Genes: Ir9_Rh_00300

29. Glycerol-3-phosphate acyltransferase (C12:0), EC 2.3.1.15
   Dodecanoyl-ACP (n-C12:0ACP) + Glycerol 3-phosphate -> 1-dodecanoyl-sn-glycerol 3-phosphate + Acyl carrier protein  (cytosol)
   Genes: Ir9_Rh_00300

30. CDP-diacylglycerol synthetase (n-C16:1), EC 2.7.7.41
   CTP + H+ + 1,2-dihexadec-9-enoyl-sn-glycerol 3-phosphate -> CDP-1,2-dihexadec-9-enoylglycerol + Diphosphate  (cytosol)
   Genes: Ir9_Rh_01215

31. Phosphatidylglycerol synthase (n-C16:1), EC 2.7.8.5
   CDP-1,2-dihexadec-9-enoylglycerol + Glycerol 3-phosphate -> CMP + H+ + Phosphatidylglycerophosphate (dihexadec-9-enoyl, n-C16:1)  (cytosol)

32. Phosphatidylglycerol phosphate phosphatase (n-C16:1), EC 3.1.3.27
   H2O + Phosphatidylglycerophosphate (dihexadec-9-enoyl, n-C16:1) -> Phosphatidylglycerol (dihexadec-9-enoyl, n-C16:1) + Phosphate  (cytosol)
   Genes: Ir9_Rh_00275

33. Phosphatidylserine syntase (n-C16:1), EC 2.7.8.8
   CDP-1,2-dihexadec-9-enoylglycerol + L-Serine -> CMP + H+ + Phosphatidylserine (dihexadec-9-enoyl, n-C16:1)  (cytosol)

34. Phosphatidylserine decarboxylase (n-C16:1), EC 4.1.1.65
   H+ + Phosphatidylserine (dihexadec-9-enoyl, n-C16:1) -> CO2 + Phosphatidylethanolamine (dihexadec-9enoyl, n-C16:1)  (cytosol)
   Genes: Ir9_Rh_00906

35. Glycerol-3-phosphate acyltransferase (C16:1), EC 2.3.1.15
   Glycerol 3-phosphate + Cis-hexadec-9-enoyl-[acyl-carrier protein] (n-C16:1) -> 1-hexadec-9-enoyl-sn-glycerol 3-phosphate + Acyl carrier protein  (cytosol)
   Genes: Ir9_Rh_00300

36. Acylphosphatase (C14:1)
   H2O + Tetradecanoyl-phosphate (n-C14:1) -> 2 H+ + Phosphate + Tetradecenoate (n-C14:1)  (cytosol)

37. 2-acyl-glycerophospho-ethanolamine acyltransferase (n-C14:1)
   2-Acyl-sn-glycero-3-phosphoethanolamine (n-C14:1) + ATP + Tetradecenoate (n-C14:1) -> AMP + Phosphatidylethanolamine (ditetradec-7-enoyl, n-C14:1) + Diphosphate  (cytosol)
   Genes: Ir9_Rh_00043

38. 2-acyl-glycerophospho-glycerol acyltransferase (n-C14:1)
   2-Acyl-sn-glycero-3-phosphoglycerol (n-C14:1) + ATP + Tetradecenoate (n-C14:1) -> AMP + Phosphatidylglycerol (ditetradec-7-enoyl, n-C14:1) + Diphosphate  (cytosol)
   Genes: Ir9_Rh_00043

39. 3-hydroxyisobutyryl-CoA hydrolase, EC 3.1.2.4
   (S)-3-Hydroxyisobutyryl-CoA + H2O -> 3-Hydroxy-2-methylpropanoate + CoA + H+  (cytosol)

40. 3 hydroxyacyl CoA dehydrogenase
   3-Hydroxy-2-methylpropanoate + NAD+ -> H+ + S Methylmalonate semialdehyde + NADH  (cytosol)
   Genes: Ir9_Rh_01521

41. Methylmalonate semialdehyde dehydrogenase  acylating
   CoA + S Methylmalonate semialdehyde + NAD+ -> CO2 + NADH + Propanoyl-CoA  (cytosol)

42. Tetrapeptide L,D-carboxypeptidase
   L-alanine-D-glutamate-meso-2,6-diaminoheptanedioate-D-alanine + H2O -> L-alanine-D-glutamate-meso-2,6-diaminoheptanedioate + D-Alanine  (cytosol)
   Genes: Ir9_Rh_01172

43. UDP-N-acetylmuramate:L-alanyl-gamma-D-glutamyl-meso-diaminopimelate ligase
   L-alanine-D-glutamate-meso-2,6-diaminoheptanedioate + ATP + UDP-N-acetylmuramate -> ADP + H+ + Phosphate + UDP-N-acetylmuramoyl-L-alanyl-D-gamma-glutamyl-meso-2,6-diaminopimelate  (cytosol)

44. UDP-N-acetylmuramoyl-L-alanyl-D-glutamyl-meso-2,6-diaminopimeloyl-D-alanyl-D-alanine synthetase, EC 6.3.2.10
   D-Alanyl-D-alanine + ATP + UDP-N-acetylmuramoyl-L-alanyl-D-gamma-glutamyl-meso-2,6-diaminopimelate -> ADP + H+ + Phosphate + UDP-N-acetylmuramoyl-L-alanyl-D-glutamyl-meso-2,6-diaminopimeloyl-D-alanyl-D-alanine  (cytosol)
   Genes: Ir9_Rh_01604

45. Phospho-N-acetylmuramoyl-pentapeptide-transferase (meso-2,6-diaminopimelate), EC 2.7.8.13
   Undecaprenyl phosphate + UDP-N-acetylmuramoyl-L-alanyl-D-glutamyl-meso-2,6-diaminopimeloyl-D-alanyl-D-alanine -> Undecaprenyl-diphospho-N-acetylmuramoyl-L-alanyl-D-glutamyl-meso-2,6-diaminopimeloyl-D-alanyl-D-alanine + UMP  (cytosol)
   Genes: Ir9_Rh_01603

46. Phosphoacetylglucosamine mutase, EC 5.4.2.3
   N-Acetyl-D-glucosamine 6-phosphate <-> N-Acetyl-D-glucosamine 1-phosphate  (cytosol)

47. UDP-N-acetylglucosamine diphosphorylase, EC 2.7.7.23
   N-Acetyl-D-glucosamine 1-phosphate + H+ + UTP -> Diphosphate + UDP-N-acetyl-D-glucosamine  (cytosol)
   Genes: Ir9_Rh_01380

48. Acyl-CoA dehydrogenase (octadecanoyl-CoA)
   FAD + Stearoyl-CoA (n-C18:0CoA) <-> FADH2 + Trans-Octadec-2-enoyl-CoA  (cytosol)

49. 3-cis-2-trans-enoyl-CoA isomerase, EC 5.3.3.8
   Octadecenoyl-CoA (n-C18:1CoA) <-> Trans-Octadec-2-enoyl-CoA  (cytosol)

50. Aconitate hydratase, EC 4.2.1.3
   Citrate <-> Isocitrate  (cytosol)
   Genes: Ir9_Rh_00351

51. ACTD_1
   Diacetyl + NADH + H+ -> R Acetoin + NAD+  (cytosol)
   Genes: Ir9_Rh_00299

52. Adentylate kinase (GTP), EC 2.7.4.10, 2.7.4.4
   AMP + GTP <-> ADP + GDP  (cytosol)
   Genes: Ir9_Rh_00081

53. Adentylate kinase (ITP)
   AMP + ITP <-> ADP + IDP  (cytosol)
   Genes: Ir9_Rh_00081

54. Adenylate kinase (d form)
   DAMP + DATP <-> 2 DADP  (cytosol)
   Genes: Ir9_Rh_00081

55. Guanylate kinase  GMPdATP, EC 2.7.4.8
   DATP + GMP <-> DADP + GDP  (cytosol)
   Genes: Ir9_Rh_00306

56. N-Acetyl-D-glucosamine(anhydrous)N-Acetylmuramyl-tetrapeptide L,D-carboxypeptidase
   N-Acetyl-D-glucosamine(anhydrous)N-Acetylmuramyl-tetrapeptide + H2O -> D-Alanine + N-Acetyl-D-glucosamine(anhydrous)N-Acetylmuramyl-tripeptide  (cytosol)
   Genes: Ir9_Rh_01172

57. N-Acetyl-D-glucosamine(anhydrous)N-Acetylmuramyl-tripeptide beta -1,4-N-acetylglucosaminidase
   N-Acetyl-D-glucosamine(anhydrous)N-Acetylmuramyl-tripeptide + H2O -> N-Acetyl-D-glucosamine + 1,6-anhydrous-N-Acetylmuramyl-tripeptide  (cytosol)
   Genes: Ir9_Rh_00212

58. Anhydrous-N-Acetylmuramyl-tripeptide amidase
   1,6-anhydrous-N-Acetylmuramyl-tripeptide + H2O -> L-alanine-D-glutamate-meso-2,6-diaminoheptanedioate + 1,6-anhydrous-N-Acetylmuramate  (cytosol)

59. 1,6-anhydrous-N-Acetylmuramate kinase
   1,6-anhydrous-N-Acetylmuramate + ATP + H2O -> N-acetylmuramate 6-phosphate + ADP + H+  (cytosol)

60. N-Acetyl-D-glucosamine(anhydrous)N-Acetylmuramyl-tetrapeptide beta -1,4-N-acetylglucosaminidase
   N-Acetyl-D-glucosamine(anhydrous)N-Acetylmuramyl-tetrapeptide + H2O -> N-Acetyl-D-glucosamine + 1,6-anhydrous-N-Acetylmuramyl-tetrapeptide  (cytosol)
   Genes: Ir9_Rh_00212

61. Anhydrous-N-Acetylmuramyl-tetrapeptide L,D-carboxypeptidase
   1,6-anhydrous-N-Acetylmuramyl-tetrapeptide + H2O -> D-Alanine + 1,6-anhydrous-N-Acetylmuramyl-tripeptide  (cytosol)
   Genes: Ir9_Rh_01172

62. N-Acetyl-D-glucosamine(anhydrous)N-Acetylmuramyl beta -1,4-N-acetylglucosaminidase
   N-Acetyl-D-glucosamine(anhydrous)N-Acetylmuramic acid + H2O -> N-Acetyl-D-glucosamine + 1,6-anhydrous-N-Acetylmuramate  (cytosol)
   Genes: Ir9_Rh_00212

63. S-adenosylmethione:2-demthylmenaquinole methyltransferase (menaquinone 8), EC 2.1.1.163
   2-Demethylmenaquinol 8 + S-Adenosyl-L-methionine -> S-Adenosyl-L-homocysteine + H+ + Menaquinol 8  (cytosol)
   Genes: Ir9_Rh_00151

64. Cytosine 5 methyltransferase, EC 2.1.1.37
   S-Adenosyl-L-methionine + Cytosine <-> 5-Methylcytosine + S-Adenosyl-L-homocysteine + H+  (cytosol)
   Genes: Ir9_Rh_00602

65. Fumarate reductase
   Fumarate + Menaquinol 8 -> Menaquinone 8 + Succinate  (cytosol)
   Genes: Ir9_Rh_00726

66. Succinyl:benzoate CoA transferase
   Benzoate + 4 H+ + Succinyl-CoA <-> Benzoyl-CoA + Succinate  (cytosol)

67. Benzoylsuccinyl-CoA thiolase
   CoA + 4 H+ + O-Succinylbenzoyl-CoA <-> Benzoyl-CoA + Succinyl-CoA  (cytosol)

68. ALAS
   Glycine + H+ + Succinyl-CoA <-> 5-Amino-4-oxopentanoate + CO2 + CoA  (cytosol)

69. 3 oxoacid CoA transferase  Succinyl CoA dehydrocarnitine
   3 dehydrocarnitine + Succinyl-CoA -> 3 dehydrocarnitine coenzyme A + Succinate  (cytosol)
   Genes: Ir9_Rh_01595

70. Glycine betaine CoA C acetyltransferase
   CoA + 3 dehydrocarnitine coenzyme A <-> Acetyl-CoA + Glycine betaine coenzyme A  (cytosol)
   Genes: Ir9_Rh_00257

71. AAAN
   Acetaldehyde + Acetyl-CoA + H+ + NADH <-> S-acetoin + CoA + NAD+  (cytosol)

72. AACT
   Acetyl-CoA + 2-Oxoglutarate + H2O + 2 H+ <-> CoA + 2 Hydroxybutane 1 2 4 tricarboxylate C7H7O7  (cytosol)

73. HCITI
   2 Hydroxybutane 1 2 4 tricarboxylate C7H7O7 <-> Homoisocitrate C7H7O7  (cytosol)

74. HICITD
   Homoisocitrate C7H7O7 + NAD+ <-> 2 Oxoadipate + CO2 + 3 H+ + NADH  (cytosol)

75. ODH2E
   2 Oxoadipate + CoA + NAD+ -> CO2 + Glutaryl-CoA mitochondria + NADH  (cytosol)
   Genes: Ir9_Rh_00806

76. GCDH
   Glutaryl-CoA mitochondria <-> Crotonoyl-CoA + CO2 + H+  (cytosol)

77. Glutaryl CoAdihydrolipoamide S succinyltransferase, EC 2.3.1.61
   S-Glutaryldihydrolipoamide + CoA <-> Dihydrolipoamide + Glutaryl-CoA mitochondria  (cytosol)
   Genes: Ir9_Rh_00805 or Ir9_Rh_00806

78. Pyruvate dehydrogenase (dihydrolipoamide dehydrogenase) reversible, EC 1.8.1.4
   Dihydrolipoamide + NAD+ -> H+ + Lipoamide + NADH  (cytosol)
   Genes: Ir9_Rh_00357 or Ir9_Rh_01369

79. Oxoglutarate dehydrogenase (lipoamide), EC 1.2.4.2
   2-Oxoglutarate + H+ + Lipoamide <-> CO2 + S Succinyldihydrolipoamide  (cytosol)
   Genes: Ir9_Rh_00806

80. Oxoglutarate dehydrogenase (dihydrolipoamide S-succinyltransferase), EC 2.3.1.61
   CoA + S Succinyldihydrolipoamide -> Dihydrolipoamide + Succinyl-CoA  (cytosol)
   Genes: Ir9_Rh_00805

81. OGDE1
   2 Oxoadipate + Lipoamide + H+ -> S-Glutaryldihydrolipoamide + CO2  (cytosol)
   Genes: Ir9_Rh_00806

82. 2 Oxoadipatelipoamde 2 oxidoreductase decarboxylating and acceptor succinylating, EC 1.2.4.2
   2 Oxoadipate + H+ + Lipoamide -> S-Glutaryldihydrolipoamide + CO2  (cytosol)
   Genes: Ir9_Rh_00805

83. Glucosamine-1-phosphate N-acetyltransferase, EC 2.3.1.157, 2.3.1.4
   Acetyl-CoA + D-Glucosamine 1-phosphate -> N-Acetyl-D-glucosamine 1-phosphate + CoA + H+  (cytosol)
   Genes: Ir9_Rh_01380

84. B-ketoacyl synthetase (octadecanoate), EC 2.3.1.41
   Acetyl-CoA + 23 H+ + 8 Malonyl CoA + 16 NADPH -> 8 CO2 + 9 CoA + 7 H2O + 16 NADP+ + Octadecanoate (n-C18:0)  (cytosol)
   Genes: (Ir9_Rh_00242 and Ir9_Rh_00299 and Ir9_Rh_00301) or (Ir9_Rh_00242 and Ir9_Rh_00299 and Ir9_Rh_00301 and Ir9_Rh_00314)

85. 2-acyl-glycerophospho-ethanolamine acyltransferase (n-C18:0), EC 2.3.1.40
   2-Acyl-sn-glycero-3-phosphoethanolamine (n-C18:0) + ATP + Octadecanoate (n-C18:0) -> AMP + Phosphatidylethanolamine (dioctadecanoyl, n-C18:0) + Diphosphate  (cytosol)
   Genes: Ir9_Rh_00043

86. 2-acyl-glycerophospho-glycerol acyltransferase (n-C18:0)
   2-Acyl-sn-glycero-3-phosphoglycerol (n-C18:0) + ATP + Octadecanoate (n-C18:0) -> AMP + Phosphatidylglycerol (dioctadecanoyl, n-C18:0) + Diphosphate  (cytosol)
   Genes: Ir9_Rh_00043

87. Fatty acid oxidation (octadecanoate)
   ATP + 9 CoA + 8 FAD + 8 H2O + 8 NAD+ + Octadecanoate (n-C18:0) -> 9 Acetyl-CoA + AMP + 8 FADH2 + 8 H+ + 8 NADH + Diphosphate  (cytosol)

88. B-ketoacyl synthetase (n-C18:1)
   Acetyl-CoA + 22 H+ + 8 Malonyl CoA + 15 NADPH -> 8 CO2 + 9 CoA + 7 H2O + 15 NADP+ + Octadecenoate (n-C18:1)  (cytosol)
   Genes: (Ir9_Rh_00242 and Ir9_Rh_00299 and Ir9_Rh_00301) or (Ir9_Rh_00242 and Ir9_Rh_00299 and Ir9_Rh_00301 and Ir9_Rh_00314)

89. 2-acyl-glycerophospho-ethanolamine acyltransferase (n-C18:1)
   2-Acyl-sn-glycero-3-phosphoethanolamine (n-C18:1) + ATP + Octadecenoate (n-C18:1) -> AMP + Phosphatidylethanolamine (dioctadec-11-enoyl, n-C18:1) + Diphosphate  (cytosol)
   Genes: Ir9_Rh_00043

90. 2-acyl-glycerophospho-glycerol acyltransferase (n-C18:1)
   2-Acyl-sn-glycero-3-phosphoglycerol (n-C18:1) + ATP + Octadecenoate (n-C18:1) -> AMP + Phosphatidylglycerol (dioctadec-11-enoyl, n-C18:1) + Diphosphate  (cytosol)
   Genes: Ir9_Rh_00043

91. B-ketoacyl synthetase (n-C14:0), EC 2.3.1.41
   Acetyl-CoA + 17 H+ + 6 Malonyl CoA + 12 NADPH -> 6 CO2 + 7 CoA + 5 H2O + 12 NADP+ + Tetradecanoate (n-C14:0)  (cytosol)
   Genes: (Ir9_Rh_00242 and Ir9_Rh_00299 and Ir9_Rh_00301) or (Ir9_Rh_00242 and Ir9_Rh_00299 and Ir9_Rh_00301 and Ir9_Rh_00314)

92. 2-acyl-glycerophospho-ethanolamine acyltransferase (n-C14:0)
   2-Acyl-sn-glycero-3-phosphoethanolamine (n-C14:0) + ATP + Tetradecanoate (n-C14:0) -> AMP + Phosphatidylethanolamine (ditetradecanoyl, n-C14:0) + Diphosphate  (cytosol)
   Genes: Ir9_Rh_00043

93. 2-acyl-glycerophospho-glycerol acyltransferase (n-C14:0)
   2-Acyl-sn-glycero-3-phosphoglycerol (n-C14:0) + ATP + Tetradecanoate (n-C14:0) -> AMP + Phosphatidylglycerol (ditetradecanoyl, n-C14:0) + Diphosphate  (cytosol)
   Genes: Ir9_Rh_00043

94. Fatty acid oxidation (tetradecanoate)
   ATP + 7 CoA + 6 FAD + 6 H2O + 6 NAD+ + Tetradecanoate (n-C14:0) -> 7 Acetyl-CoA + AMP + 6 FADH2 + 6 H+ + 6 NADH + Diphosphate  (cytosol)

95. B-ketoacyl synthetase (n-C16:1)
   Acetyl-CoA + 19 H+ + 7 Malonyl CoA + 13 NADPH -> 7 CO2 + 8 CoA + 6 H2O + Hexadecenoate (n-C16:1) + 13 NADP+  (cytosol)
   Genes: (Ir9_Rh_00242 and Ir9_Rh_00299 and Ir9_Rh_00301) or (Ir9_Rh_00242 and Ir9_Rh_00299 and Ir9_Rh_00301 and Ir9_Rh_00314)

96. 2-acyl-glycerophospho-ethanolamine acyltransferase (n-C16:1)
   2-Acyl-sn-glycero-3-phosphoethanolamine (n-C16:1) + ATP + Hexadecenoate (n-C16:1) -> AMP + Phosphatidylethanolamine (dihexadec-9enoyl, n-C16:1) + Diphosphate  (cytosol)
   Genes: Ir9_Rh_00043

97. 2-acyl-glycerophospho-glycerol acyltransferase (n-C16:1)
   2-Acyl-sn-glycero-3-phosphoglycerol (n-C16:1) + ATP + Hexadecenoate (n-C16:1) -> AMP + Phosphatidylglycerol (dihexadec-9-enoyl, n-C16:1) + Diphosphate  (cytosol)
   Genes: Ir9_Rh_00043

98. FAO11
   ATP + 8 CoA + 6 FAD + 7 H2O + Hexadecenoate (n-C16:1) + 7 NAD+ -> 8 Acetyl-CoA + AMP + 6 FADH2 + 7 H+ + 7 NADH + Diphosphate  (cytosol)

99. B-ketoacyl synthetase (palmitate, n-C16:0), EC 2.3.1.41, 2.3.1.85
   Acetyl-CoA + 20 H+ + 7 Malonyl CoA + 14 NADPH -> 7 CO2 + 8 CoA + 6 H2O + Hexadecanoate (n-C16:0) + 14 NADP+  (cytosol)
   Genes: Ir9_Rh_00314 or (Ir9_Rh_00242 and Ir9_Rh_00299 and Ir9_Rh_00301)

100. 2-acyl-glycerophospho-ethanolamine acyltransferase (n-C16:0), EC 2.3.1.40
   2-Acyl-sn-glycero-3-phosphoethanolamine (n-C16:0) + ATP + Hexadecanoate (n-C16:0) -> AMP + Phosphatidylethanolamine (dihexadecanoyl, n-C16:0) + Diphosphate  (cytosol)
   Genes: Ir9_Rh_00043

101. 2-acyl-glycerophospho-glycerol acyltransferase (n-C16:0)
   2-Acyl-sn-glycero-3-phosphoglycerol (n-C16:0) + ATP + Hexadecanoate (n-C16:0) -> AMP + Phosphatidylglycerol (dihexadecanoyl, n-C16:0) + Diphosphate  (cytosol)
   Genes: Ir9_Rh_00043

102. Cardiolipin synthase (n-C16:0)
   2 Phosphatidylglycerol (dihexadecanoyl, n-C16:0) <-> Cardiolipin (tetrahexadecanoyl, n-C16:0) + Glycerol  (cytosol)

103. CLS
   CDP-1,2-dihexadecanoylglycerol + Phosphatidylglycerol (dihexadecanoyl, n-C16:0) <-> Cardiolipin (tetrahexadecanoyl, n-C16:0) + CMP + H+  (cytosol)

104. Glycine betaine CoA thioesterase
   Glycine betaine coenzyme A + H2O -> CoA + Glycine betaine + H+  (cytosol)

105. Glycine betaine demethylase
   Glycine betaine + H2O + O2 -> N,N-Dimethylglycine + Formaldehyde + Hydrogen peroxide  (cytosol)

106. Dimethylglycine dehydrogenase
   N,N-Dimethylglycine + H2O + NAD+ <-> Formaldehyde + H+ + NADH + Sarcosine  (cytosol)

107. Biomass reaction
   0.000223 10-Formyltetrahydrofolate + 0.513689 L-Alanine + 0.000223 S-Adenosyl-L-methionine + 0.295792 L-Arginine + 0.241055 L-Asparagine + 0.241055 L-Aspartate + 54.1248 ATP + 0.005205 Calcium + 0.005205 Chloride + 0.000576 CoA + 0.0001 Co2+ + 0.133508 CTP + 0.000709 Copper + 0.09158 L-Cysteine + 0.026166 DATP + 0.027017 DCTP + 0.027017 DGTP + 0.026166 DTTP + 0.000223 FAD + 0.006715 Fe2+ + 0.007808 Iron (Fe3+) + 0.26316 L-Glutamine + 0.26316 L-Glutamate + 0.612638 Glycine + 0.215096 GTP + 48.6015 H2O + 0.094738 L-Histidine + 0.290529 L-Isoleucine + 0.195193 Potassium + 0.450531 L-Leucine + 0.343161 L-Lysine + 0.153686 L-Methionine + 0.008675 Magnesium + 0.000223 5,10-Methylenetetrahydrofolate + 0.000691 Manganese + 0.0001 Menaquinol 8 + 0.001831 NAD+ + 0.000447 NADP+ + 0.185265 L-Phenylalanine + 0.221055 L-Proline + 0.000223 Pyridoxal 5'-phosphate + 0.000223 Riboflavin C17H20N4O6 + 0.215792 L-Serine + 0.004338 Sulfate + 0.000223 5,6,7,8-Tetrahydrofolate + 0.000223 Thiamine diphosphate + 0.253687 L-Threonine + 0.056843 L-Tryptophan + 0.137896 L-Tyrosine + 0.1 Undecaprenyl-diphospho-N-acetylmuramoyl-(N-acetylglucosamine)-L-ala-D-glu-meso-2,6-diaminopimeloyl-D-ala-D-ala + 0.144104 UTP + 0.423162 L-Valine + 0.000341 Zinc -> 53.95 ADP + 53.95 H+ + 53.9457 Phosphate + 0.773903 Diphosphate  (cytosol)